Organism: Homo sapiens
Source: OmniPath curated transcription factor targets

Targets, with the resources that list them (1):
- CCNE1 (cyclin E1): TRRUST; PMID 15051733

Transcription factor: TCF19 (transcription factor 19)
